LRRC56 (Homo sapiens): relations recorded in Comparative Toxicogenomics Database

LRRC56 is affected by Arsenic [PMID 25304211]; acrylamide [PMID 32763439]; aflatoxin B1 [PMID 30157460]; benzo[a]pyrene [PMID 27901495]; fonofos [PMID 22847954]; parathion [PMID 22847954]; silicon dioxide [PMID 25895662]; sunitinib [PMID 31533062]; terbufos [PMID 22847954]; valproic acid [PMID 29154799].